Menaquinone biosynthesis in Corynebacterium glutamicum (strain ATCC 13032 / DSM 20300 / JCM 1318 / BCRC 11384 / CCUG 27702 / LMG 3730 / NBRC 12168 / NCIMB 10025 / NRRL B-2784 / 534)

Class: Quinol/quinone metabolism

Sub-pathway: menaquinol from 1,4-dihydroxy-2-naphthoate
Step 2 of 2: Demethylmenaquinone methyltransferase, gene menG (Cgl0471), UniProt Q8NT39, EC 2.1.1.163
  a 2-demethylmenaquinol + S-adenosyl-L-methionine = a menaquinol + S-adenosyl-L-homocysteine + H(+) [RHEA:42640]
  Function: Methyltransferase required for the conversion of demethylmenaquinol (DMKH2) to menaquinol (MKH2).
  Evidence for the pathway: by sequence model
